# Quinine Action Pathway (SMP0125109, PW126647)

Organism: Homo sapiens
Category: Metabolite Pathway / Drug Action

## Proteins
Hemoglobin subunit alpha (HBA1, P69905); Hemoglobin subunit beta (HBB, P68871); V-type proton ATPase catalytic subunit A (ATP6V1A, P38606)

## Genes in the diagram
vapA

## Compounds and other labels in the diagram
Adenosine diphosphate; Adenosine triphosphate; Amino acids; Hydrogen Ion; L-amino acid; Phosphate; Protein; Quinine; Water

## Description
Quinine is an alkaloid used to treat uncomplicated Plasmodium falciparum malaria. It is used parenterally to treat life-threatening infections caused by chloroquine-resistant Plasmodium falciparum malaria. The plasmodium falciparum invades the erythrocytes in blood. Quinine accumulates in the parasite’s food vacuole and inhibits the enzyme heme ligase. Heme ligase is involved in hemoglobin breakdown. Hemoglobin from the erythrocyte is broken down in the digestive vacuole of the parasite. Hemoglobin is first broken down into heme and globin. Globin is further broken down to amino acids which are used by the parasite for nutrition and protein synthesis. Therefore, hemoglobin breakdown is essential for the parasite survival. The heme from hemoglobin is toxic to the parasite and is further broken down by heme ligase to detoxify heme. By quinine inhibiting heme ligase, there is a build up of heme in the parasite vacuole which becomes toxic to the parasite, thereby killing it. Quinine has a bitter taste, and oral compliance is often poor. It is irritant to the gastric mucosa and can cause nausea and vomiting. Cinchonism can occur with exceeded plasma concentration in which symptoms like nausea, dizziness, tinnitus, headache and blurring of vision are experienced. Excessive plasma levels may also cause hypotension, cardiac dysrhythmias and severe central nervous system (CNS) disturbances such as delirium and coma.

## References
PMID 31194350, PMID 24556123, PMID 7448866, PMID 6244294, PMID 6452630, PMID 1019344, PMID 6254664, PMID 16175509